A tailoring enzyme of natural product biosynthesis.

Organism: Streptomyces lividans 1326
Cluster: Livipeptin (MIBiG BGC0001168)

Reaction 1: other. amide bond formation between arginine, encoded by the A domain of the NRPS-like gene, and phenylalanine provided by their cognate aminoacyl-tRNAs as substrate.
  CC(C)(COP(=O)(O)O)[C@@H](O)C(=O)NCCC(=O)NCCSC(=O)[C@@H](N)CCCN=C(N)N => CC(C)(COP(=O)(O)O)[C@@H](O)C(=O)NCCC(=O)NCCSC(=O)[C@H](CCCN=C(N)N)NC(=O)[C@@H](N)c1ccccc1 (dipeptide formation arg-phe)
  reaction SMARTS: [#7:1]-[#6:2](=[#7:4]-[#6:5]-[#6:6]-[#6:7]-[#6@@:8](-[#6:10](-[#16:12]-[#6:32]-[#6:31]-[#7:30]-[#6:28](=[#8:29])-[#6:27]-[#6:26]-[#7:25]-[#6:23](=[#8:24])-[#6@:22](/[#8:33])-[#6:14](-[#6:16]-[#8:17]-[#15:18](-[#8:21])(-[#8:20])=[#8:19])(-[#6:15])-[#6:13])=[#8:11])/[#7:9])-[#7:3]>>[#7:1]-[#6:2](=[#7:4]-[#6:5]-[#6:6]-[#6:7]-[#6@:8](/[#7:9]-[#6](=[#8])-[#6@](-[#6]1:[#6]:[#6]:[#6]:[#6]:[#6]:1)\[#7])-[#6:10](-[#16:12]-[#6:32]-[#6:31]-[#7:30]-[#6:28](=[#8:29])-[#6:27]-[#6:26]-[#7:25]-[#6:23](=[#8:24])-[#6@:22](/[#8:33])-[#6:14](-[#6:16]-[#8:17]-[#15:18](-[#8:21])(-[#8:20])=[#8:19])(-[#6:13])-[#6:15])=[#8:11])-[#7:3]
  evidence: Heterologous expression, In vitro assay, Knock-out studies; doi:10.1093/jimb/kuad021, doi:10.1093/gbe/evt082
Reaction 2: other. amide bond formation between arginine, encoded by the A domain of the NRPS-like gene, and leucine provided by their cognate aminoacyl-tRNAs as substrate.
  CC(C)(COP(=O)(O)O)[C@@H](O)C(=O)NCCC(=O)NCCSC(=O)[C@@H](N)CCCN=C(N)N => CC(C)C[C@H](N)C(=O)N[C@@H](CCCN=C(N)N)C(=O)SCCNC(=O)CCNC(=O)[C@H](O)C(C)(C)COP(=O)(O)O (dipeptide formation arg-leu)
  reaction SMARTS: [#7:1]-[#6:2](=[#7:4]-[#6:5]-[#6:6]-[#6:7]-[#6@@:8](-[#6:10](-[#16:12]-[#6:32]-[#6:31]-[#7:30]-[#6:28](=[#8:29])-[#6:27]-[#6:26]-[#7:25]-[#6:23](=[#8:24])-[#6@:22](/[#8:33])-[#6:14](-[#6:16]-[#8:17]-[#15:18](-[#8:21])(-[#8:20])=[#8:19])(-[#6:15])-[#6:13])=[#8:11])/[#7:9])-[#7:3]>>[#7:1]-[#6:2](=[#7:4]-[#6:5]-[#6:6]-[#6:7]-[#6@:8](/[#7:9]-[#6](=[#8])-[#6@@](\[#7])-[#6]-[#6](-[#6])-[#6])-[#6:10](-[#16:12]-[#6:32]-[#6:31]-[#7:30]-[#6:28](=[#8:29])-[#6:27]-[#6:26]-[#7:25]-[#6:23](=[#8:24])-[#6@:22](/[#8:33])-[#6:14](-[#6:16]-[#8:17]-[#15:18](-[#8:21])(-[#8:20])=[#8:19])(-[#6:13])-[#6:15])=[#8:11])-[#7:3]
  evidence: Heterologous expression, In vitro assay, Knock-out studies; doi:10.1093/jimb/kuad021, doi:10.1093/gbe/evt082

References: doi:10.1093/jimb/kuad021, doi:10.1093/gbe/evt082

The enzyme is SLI_0884, Leucyl/Phenylalanine-tRNA-protein transferase (MITE MITE0000180; uniprot UPI0003430BF9, genpept EOY45603.1).